Dodecanoyl-ACP (cpd11468) in ModelSEED biochemistry

formula C23H44N2O8PRS, charge -2, mass 539.0; SMILES *[NH2+][C@@H](COP(=O)([O-])OCC(C)(C)[C@@H](O)C(=O)NCCC(=O)NCCSC(=O)CCCCCCCCCCC)C(*)=O

Synonyms: Dodecanoyl-ACP (n-C12:0ACP); Dodecanoyl-ACPs; Dodecanoyl-[acp]; Dodecanoyl-[acyl-carrier protein]; Lauroyl-[acyl-carrier protein]; RedQ-S-dodecanoyl thioester; a dodecanoyl-[RedQ acyl-carrier protein]; a dodecanoyl-[acp]

KEGG C05223; MetaCyc CPD1A0-6181, Dodecanoyl-ACPs; ChEBI 65264; BiGG ddcaACP

Formed in:
- Lauroyl-KDO2-lipid IV(A) + ACP <=> kdo2-lipid iva + Dodecanoyl-ACP (rxn06865, EC 2.3.1.-, 2.3.1.241)
- ATP + ddca + ACP <=> PPi + AMP + Dodecanoyl-ACP (rxn08020, EC 6.2.1.20)
- 2 NADPH + 2 H+ + Decanoyl-ACP + Malonyl-acyl-carrierprotein- <=> H2O + 2 NADP + CO2 + Dodecanoyl-ACP + ACP (rxn09439)
- Dodecanoyl-ACP [outside] <=> Dodecanoyl-ACP [inside] (rxn09763)
- 10 NADPH + 10 H+ + Acetoacetyl-ACP + 4 Malonyl-acyl-carrierprotein- <=> 5 H2O + 10 NADP + 4 CO2 + Dodecanoyl-ACP + 4 ACP (rxn10098)
- ACP + dodecanoyl-AMP <=> AMP + H+ + Dodecanoyl-ACP (rxn52297)
Consumed in:
- NAD + Dodecanoyl-ACP <=> NADH + 2 H+ + (2E)-Dodecenoyl-[acp] (rxn05324, EC 1.3.1.9, 2.3.1.86)
- Dodecanoyl-ACP + Malonyl-acyl-carrierprotein- <=> CO2 + 3-oxotetradecanoyl-acp + ACP (rxn05345, EC 2.3.1.179, 2.3.1.180)
- NADP + Dodecanoyl-ACP <=> NADPH + 2 H+ + (2E)-Dodecenoyl-[acp] (rxn05355, EC 1.3.1.10, 1.3.1.39)
- H2O + Dodecanoyl-ACP <=> H+ + ddca + ACP (rxn06556, EC 3.1.2.14, 3.1.2.21)
- H+ + Dodecanoyl-ACP + 1-dodecanoyl-sn-glycerol 3-phosphate <=> ACP + 1,2-didodecanoyl-sn-glycerol 3-phosphate (rxn08083, EC 2.3.1.51)
- Glycerol-3-phosphate + Dodecanoyl-ACP <=> ACP + 1-dodecanoyl-sn-glycerol 3-phosphate (rxn08546, EC 2.3.1.15)
- 3 NADPH + O2 + 2 H+ + Dodecanoyl-ACP + Malonyl-acyl-carrierprotein- <=> 3 H2O + 3 NADP + CO2 + ACP + Tetradecenoyl-ACP (rxn09434)
- 2 NADPH + 2 H+ + Dodecanoyl-ACP + Malonyl-acyl-carrierprotein- <=> H2O + 2 NADP + CO2 + Myristoyl-ACP + ACP (rxn09436)
- NADPH + Dodecanoyl-ACP + Malonyl-acyl-carrierprotein- <=> NADP + CO2 + HMA + ACP (rxn10100)
- 0.62 Dodecanoyl-ACP + 0.18 hexadecanoyl-acp + 0.1 octadenoyl-acp + 0.1 cis-octadec-9-enoyl-acp <=> generic acyl-acp for lipopolysaccharides (rxn12331)
- CoA + Dodecanoyl-ACP <=> Lauroyl-CoA + ACP (rxn12933)
- Dodecanoyl-ACP + Kdo8N-lipid IV(A) <=> ACP + Kdo8N-lipid IV(A) with laurate (rxn13695)
- 0.5 O2 + Dodecanoyl-ACP <=> 2-hydroxydodecanoyl-[acyl-carrier protein] (rxn13792)
- Dodecanoyl-ACP + 2-hydroxydodecanoyl-[acyl-carrier protein] + Pseudomonas aeruginosa Lipid A precursor <=> 2 ACP + Pseudomonas aeruginosa Lipid A (rxn13872)
- 2 Dodecanoyl-ACP + Pseudomonas aeruginosa Lipid A precursor <=> 2 ACP + Pseudomonas aeruginosa Lipid A (rxn13873)
- H+ + Malonyl-CoA + Dodecanoyl-ACP <=> CoA + CO2 + 3-oxotetradecanoyl-acp (rxn25741, EC 2.3.1.41)
- 2 H+ + kdo2-lipid iva + Dodecanoyl-ACP <=> ACP + KDO(2)-lipid IV(A) with laurate (rxn30015)
- Dodecanoyl-ACP + alpha-Kdo-(2->4)-alpha-Kdo-(2->6)-(lauroyl)-lipid IVA (P. putida) <=> ACP + alpha-Kdo-(2->4)-alpha-Kdo-(2->6)-lipid A form C (P. putida) (rxn57482)
- Dodecanoyl-ACP + alpha-Kdo-(2->4)-alpha-Kdo-(2->6)-lipid IVA (P. putida) <=> ACP + alpha-Kdo-(2->4)-alpha-Kdo-(2->6)-(lauroyl)-lipid IVA (P. putida) (rxn58100)